DAZAP1 (DAZ associated protein 1)
Signalling relations curated in SPIKE. Organism: Homo sapiens.

Upstream: ATM regulates (effect not stated) DAZAP1 by phosphorylation [Matsuoka 2007, PMID 17525332]
Interacts with: CTBP2 (IP) [PMID 16713569]